Sulfoquinovosyldiacylglycerol (1-(9Z,12Z)-octadecadienoyl,2-hexadecanoyl, 18:2(9Z,12Z)/16:0) (cpd30558) in ModelSEED biochemistry

Formed in:
- 4 NADPH + O2 + Oxidizedferredoxin + Sulfoquinovosyldiacylglycerol (1-(9Z)-octadecenoyl,2-hexadecanoyl, 18:1(9Z)/16:0) <=> 2 H2O + 4 NADP + Reducedferredoxin + Sulfoquinovosyldiacylglycerol (1-(9Z,12Z)-octadecadienoyl,2-hexadecanoyl, 18:2(9Z,12Z)/16:0) (rxn35092)
Consumed in:
- 4 NADPH + O2 + Oxidizedferredoxin + Sulfoquinovosyldiacylglycerol (1-(9Z,12Z)-octadecadienoyl,2-hexadecanoyl, 18:2(9Z,12Z)/16:0) <=> 2 H2O + 4 NADP + Reducedferredoxin + Sulfoquinovosyldiacylglycerol (1-(9Z,12Z,15Z)-octadecatrienoyl,2-hexadecanoyl, 18:3(9Z,12Z,15Z)/16:0) (rxn35091)